Organism: Malassezia globosa (strain ATCC MYA-4612 / CBS 7966) (Dandruff-associated fungus)

Member: Very-long-chain 3-oxoacyl-CoA reductase, gene MGL_1839, UniProt A8Q1U2, EC 1.1.1.330
  a very-long-chain (3R)-3-hydroxyacyl-CoA + NADP(+) = a very-long-chain 3-oxoacyl-CoA + NADPH + H(+) [RHEA:48680]
  Location: Endoplasmic reticulum membrane; Single-pass membrane protein
  Evidence for the pathway: by similarity

Pathway: fatty acid biosynthesis (lipid metabolism) in Malassezia globosa (strain ATCC MYA-4612 / CBS 7966) (Dandruff-associated fungus).
